# Crp - Enterobacteriales (part 2 of 2)

Organism: Enterobacteriales
Source: RegPrecise 3
Regulator type: Transcription factor
Regulation mode: activator (repressor)
Genomes: Salmonella typhimurium LT2 (401 genes); Yersinia pestis KIM (214 genes); Erwinia carotovora subsp. atroseptica SCRI1043 (175 genes); Photorhabdus luminescens subsp. laumondii TTO1 (155 genes); Klebsiella pneumoniae subsp. pneumoniae MGH 78578 (378 genes); Citrobacter koseri ATCC BAA-895 (367 genes); Serratia proteamaculans 568 (283 genes); Enterobacter sp. 638 (327 genes); Edwardsiella tarda EIB202 (169 genes); Escherichia coli str. K-12 substr. MG1655 (473 genes); Proteus mirabilis HI4320 (210 genes); Erwinia amylovora ATCC 49946 (140 genes)
Most common sites: TTGTGTAATACTTGTAACGCTA, AGGTGTTAAATTGATCACGTTT, AAATTTGAAGCAGTTAACGCTA, AAACGTGATCAATTTAACACCT, AAACGTGATAGCCGTCAAACAA, TTTACTGATTTCAATCAAAACC

Regulated gene orthologs, most conserved first:
- igaA (IgaA: a membrane protein that prevents overactivation of the Rcs regulatory system): 6 of 12 genomes (STM3495, y3922, KPN_03769, CKO_04821, Ent638_3811, b3398)
- prpR (Propionate catabolism operon regulatory protein PrpR): 6 of 12 genomes (STM0367, plu3543, KPN_02992, CKO_02831, Spro_2411, b0330)
- ydeV (putative kinase): 6 of 12 genomes (STM4072, plu3141, KPN_03509, Spro_1382, Ent638_3538, b1511)
- aldB (Aldehyde dehydrogenase B (EC 1.2.1.22)): 6 of 12 genomes (STM3680, KPN_02991, CKO_05043, Spro_2410, Ent638_0143, b3588)
- proP (L-Proline/Glycine betaine transporter ProP): 6 of 12 genomes (STM4290, KPN_00010, CKO_03376, Spro_1860, b4111, PMI3230)
- yacG (zinc-binding protein): 6 of 12 genomes (y0755, ECA3804, Spro_0772, ETAE_0648, PMI2054, EAM_0725)
- CKO_02295 (hypothetical protein): 6 of 12 genomes (y3231, ECA1966, KPN_00854, CKO_02295, Spro_3600, Ent638_1314)
- mglB (Galactose/methyl galactoside ABC transport system, D-galactose-binding periplasmic protein MglB (TC 3.A.1.2.3)): 6 of 12 genomes (y2662, KPN_02588, CKO_00641, Spro_1563, Ent638_2750, b2150)
- mglA (Galactose/methyl galactoside ABC transport system, ATP-binding protein MglA (EC 3.6.3.17)): 6 of 12 genomes (y2661, KPN_02587, CKO_00642, Spro_1564, Ent638_2749, b2149)
- mglC (Galactose/methyl galactoside ABC transport system, permease protein MglC (TC 3.A.1.2.3)): 6 of 12 genomes (y2660, KPN_02586, CKO_00643, Spro_1565, Ent638_2748, b2148)
- nupC2 (Na+ dependent nucleoside transporter): 6 of 12 genomes (y3744, ECA0473, plu0519, Spro_0659, ETAE_0482, PMI2418)
- pldB (Lysophospholipase L2 (EC 3.1.1.5)): 6 of 12 genomes (y0400, KPN_04321, CKO_00166, Spro_0196, Ent638_3971, ETAE_3343)
- yigL (Hydrolase (HAD superfamily)): 6 of 12 genomes (y0401, KPN_04322, CKO_00167, Spro_0197, Ent638_3970, ETAE_3342)
- ackA (acetate kinase): 6 of 12 genomes (ECA3039, plu3095, KPN_02687, Spro_3316, Ent638_2840, PMI1771)
- pta (phosphate acetyltransferase): 6 of 12 genomes (ECA3040, plu3096, KPN_02688, Spro_3317, Ent638_2841, PMI1772)
- ascF (hypothetical protein): 6 of 12 genomes (ECA2165, KPN_03051, CKO_04070, Spro_0576, Ent638_3188, b2715)
- ascB (6-phospho-beta-glucosidase): 6 of 12 genomes (ECA2166, KPN_03052, CKO_04071, Spro_0575, Ent638_3189, b2716)
- exuT (Hexuronate transporter): 6 of 12 genomes (ECA0644, KPN_03521, CKO_04495, Spro_4322, Ent638_3547, b3093)
- sodA (Manganese superoxide dismutase (EC 1.15.1.1)): 6 of 12 genomes (plu0075, KPN_04217, CKO_03093, Ent638_4063, b3908, PMI3036)
- argG (Argininosuccinate synthase (EC 6.3.4.5)): 6 of 12 genomes (plu4742, Spro_4779, ETAE_3480, b3172, PMI3239, EAM_0139)
- ushA (UDP-sugar hydrolase (EC 3.6.1.45); 5'-nucleotidase (EC 3.1.3.5)): 6 of 12 genomes (KPN_00461, Spro_1147, Ent638_0959, ETAE_1034, b0480, PMI2177)
- ycdZ (hypothetical protein): 6 of 12 genomes (KPN_01059, CKO_02033, Spro_3290, ETAE_2360, b1036, PMI3124)
- ansB (periplasmic L-asparaginase II): 5 of 12 genomes (STM3106, plu1616, CKO_04332, b2957, PMI0708)
- araD (L-ribulose-5-phosphate 4-epimerase): 5 of 12 genomes (STM0101, KPN_00060, CKO_03321, Ent638_0608, b0061)
- araC (DNA-binding transcriptional dual regulator): 5 of 12 genomes (STM0104, KPN_00063, CKO_03318, Ent638_0611, b0064)
- aroF (phospho-2-dehydro-3-deoxyheptonate aldolase): 5 of 12 genomes (STM2670, plu1262, KPN_02923, ETAE_2837, PMI0387)
- tyrA (T-protein [includes: chorismate mutase and prephenate dehydrogenase]): 5 of 12 genomes (STM2669, plu1263, KPN_02922, ETAE_2836, PMI0388)
- yedJ (hypothetical protein): 5 of 12 genomes (STM1993, plu0518, CKO_00980, b1962, EAM_2082)
- chbA (N,N'-diacetylchitobiose-specific PTS system transporter subunit IIA): 5 of 12 genomes (STM1314, y1253, CKO_01761, Ent638_1708, b1736)
- chbF (6-phospho-beta-glucosidase (cellobiose-6-phosphate hydrolase)): 5 of 12 genomes (STM1316, CKO_01759, Spro_0836, Ent638_1710, b1734)
- chbG (hypothetical protein): 5 of 12 genomes (STM1317, y1255, CKO_01758, Ent638_1711, b1733)
- ybgT (hypothetical protein): 5 of 12 genomes (STM0742, KPN_00738, Spro_1273, b4515, PMI0575)
- fadR (fatty acid metabolism regulator): 5 of 12 genomes (STM1805, y2177, Ent638_2365, b1187, PMI1510)
- fixA (electron transfer flavoprotein, beta subunit): 5 of 12 genomes (STM0075, CKO_03341, ETAE_2666, b0041, PMI2653)
- fixX (ferredoxin-like protein): 5 of 12 genomes (STM0078, CKO_03338, ETAE_2669, b0044, PMI2650)
- fucA (L-fuculose phosphate aldolase): 5 of 12 genomes (STM2974, KPN_03151, CKO_04159, ETAE_0293, b2800)
- fucO (L-1,2-propanediol oxidoreductase): 5 of 12 genomes (STM2973, KPN_03150, CKO_04157, ETAE_0294, b2799)
- glnH2 (glutamate and aspartate transporter subunit): 5 of 12 genomes (STM0665, y1189, CKO_02507, Ent638_1182, PMI0437)
- gltJ (glutamate/aspartate ABC transporter, permease protein): 5 of 12 genomes (STM0664, y1188, CKO_02509, Ent638_1181, PMI0436)
- gltK (glutamate/aspartate ABC transporter, permease protein): 5 of 12 genomes (STM0663, y1187, CKO_02510, Ent638_1180, PMI0435)
- gltL (ABC transporter-related protein): 5 of 12 genomes (STM0662, y1186, CKO_02511, Ent638_1179, PMI0434)
- gltB (glutamate synthase, large subunit): 5 of 12 genomes (STM3330, plu4009, Ent638_3656, ETAE_0527, b3212)
- gltD (glutamate synthase, small subunit): 5 of 12 genomes (STM3331, plu4010, Ent638_3657, ETAE_0526, b3213)
- hpaG (4-hydroxyphenylacetate catabolism): 5 of 12 genomes (STM1101, y2547, plu0990, KPN_04789, Spro_0625)
- hpaE (4-hydroxyphenylacetate catabolism): 5 of 12 genomes (STM1102, y2546, plu0988, KPN_04787, Spro_0627)
- hpaD (4-hydroxyphenylacetate catabolism): 5 of 12 genomes (STM1103, y2545, plu0987, KPN_04786, Spro_0628)
- hpaF (4-hydroxyphenylacetate catabolism): 5 of 12 genomes (STM1104, y2544, plu0986, KPN_04785, Spro_0629)
- hpaR (4-hydroxyphenylacetate catabolism): 5 of 12 genomes (STM1100, y2548, plu0991, KPN_04790, Spro_0624)
- maa (maltose O-acetyltransferase): 5 of 12 genomes (STM0472, KPN_00440, CKO_02692, Ent638_0939, b0459)
- malK (maltose/maltodextrin transporter ATP-binding protein): 5 of 12 genomes (STM4230, plu0457, KPN_04424, CKO_03880, b4035)
- lamB (maltoporin): 5 of 12 genomes (STM4231, plu0456, KPN_04425, CKO_03879, b4036)
- malM (maltose regulon periplasmic protein): 5 of 12 genomes (STM4232, plu0455, KPN_04426, CKO_03878, b4037)
- malS (periplasmic alpha-amylase precursor): 5 of 12 genomes (STM3664, KPN_03935, Spro_0054, Ent638_0150, b3571)
- mltB (membrane-bound lytic murein transglycosylase B): 5 of 12 genomes (STM2831, KPN_03036, CKO_04055, Spro_3399, b2701)
- nanA (N-acetylneuraminate lyase (EC 4.1.3.3)): 5 of 12 genomes (STM3339, CKO_04629, Ent638_3661, ETAE_1381, b3225)
- nanT (Sialic acid transporter (permease) NanT): 5 of 12 genomes (STM3338, CKO_04628, Ent638_3660, ETAE_1382, b3224)
- yhcI (N-acetylmannosamine kinase (EC 2.7.1.60)): 5 of 12 genomes (STM3336, CKO_04625, Ent638_3659, ETAE_1383, b3222)
- yhcH (Putative sugar isomerase involved in processing of exogenous sialic acid): 5 of 12 genomes (STM3335, CKO_04624, Ent638_3658, ETAE_1384, b3221)
- nhaA (Na+/H+ antiporter NhaA type): 5 of 12 genomes (STM0039, y3704, plu0587, Spro_0694, PMI0011)
- nupG (Nucleoside permease NupG): 5 of 12 genomes (STM3113, KPN_03396, CKO_04339, Ent638_3369, b2964)
- pgi (Glucose-6-phosphate isomerase (EC 5.3.1.9)): 5 of 12 genomes (STM4221, plu4379, CKO_03893, Spro_4477, PMI2754)
- rcsA (Colanic acid capsular biosynthesis activation accesory protein RcsA, co-regulator with RcsB): 5 of 12 genomes (STM1982, KPN_02421, CKO_00992, Ent638_2542, b1951)
- rhaR (L-rhamnose operon transcriptional activator RhaR): 5 of 12 genomes (STM4049, ECA0442, KPN_04215, Ent638_4065, b3906)
- rhaT (L-rhamnose-proton symport): 5 of 12 genomes (STM4050, ECA0450, KPN_04216, CKO_03094, b3907)
- srlA (PTS system, glucitol/sorbitol-specific IIC component (EC 2.7.1.69)): 5 of 12 genomes (STM2832, KPN_03037, CKO_04056, Spro_3569, b2702)
- srlE (PTS system, glucitol/sorbitol-specific IIB component and second of two IIC components (EC 2.7.1.69)): 5 of 12 genomes (STM2833, KPN_03038, CKO_04057, Spro_3570, b2703)
- srlB (PTS system, glucitol/sorbitol-specific IIA component (EC 2.7.1.69)): 5 of 12 genomes (STM2834, KPN_03039, CKO_04058, Spro_3571, b2704)
- srlD (Sorbitol-6-phosphate 2-dehydrogenase (EC 1.1.1.140)): 5 of 12 genomes (STM2835, KPN_03040, CKO_04059, Spro_3572, b2705)
- srlR (Transcriptional repressor for glucitol operon, DeoR family): 5 of 12 genomes (STM2837, KPN_03042, CKO_04061, Spro_3574, b2707)
- srlQ (Glucitol operon SrlQ protein): 5 of 12 genomes (STM2838.S, KPN_03043, CKO_04062, Spro_3575, b2708)
- araT (putative permease of the Na+:galactoside symporter family): 5 of 12 genomes (STM0149, ECA3792, KPN_00115, Spro_4014, EAM_0744)
- abfA (Alpha-L-arabinofuranosidase II precursor (EC 3.2.1.55)): 5 of 12 genomes (STM0148, ECA3793, KPN_00114, Spro_4015, EAM_0743)
- tdcA (Threonine catabolic operon transcriptional activator TdcA): 5 of 12 genomes (STM3245, KPN_02296, CKO_04518, Ent638_3565, b3118)
- tdcB (Threonine dehydratase, catabolic (EC 4.3.1.19)): 5 of 12 genomes (STM3244, KPN_02295, CKO_04517, Ent638_3564, b3117)
- tdcC (L-threonine/L-serine permease): 5 of 12 genomes (STM3243, KPN_02294, CKO_04516, Ent638_3563, b3116)
- tdcD (Propionate kinase (EC 2.7.2.15) / Acetate kinase (EC 2.7.2.1)): 5 of 12 genomes (STM3242, KPN_02293, CKO_04515, Ent638_3562, b3115)
- tdcE (2-ketobutyrate formate-lyase (EC 2.3.1.-) / Pyruvate formate-lyase (EC 2.3.1.54)): 5 of 12 genomes (STM3241, KPN_02292, CKO_04514, Ent638_3561, b3114)
- ybaY (Glycoprotein-polysaccharide metabolism): 5 of 12 genomes (STM0465, KPN_00416, CKO_02705, Ent638_0921, b0453)
- ybhP (hypothetical protein): 5 of 12 genomes (STM0813, KPN_00818, CKO_02337, Ent638_1281, b0790)
- ybhO (Cardiolipin synthetase (EC 2.7.8.-)): 5 of 12 genomes (STM0812, KPN_00817, CKO_02338, Ent638_1280, b0789)
- ybhN (hypothetical protein): 5 of 12 genomes (STM0811, KPN_00816, CKO_02339, Ent638_1279, b0788)
- ybhQ (putative inner membrane protein): 5 of 12 genomes (STM0814, KPN_00819, CKO_02336, Ent638_1282, b0791)
- ycfQ (hypothetical protein): 5 of 12 genomes (STM1213, KPN_01109, CKO_01943, Ent638_1626, b1111)
- ydcI (putative transcriptional regulators, LysR family): 5 of 12 genomes (STM1625, KPN_01950, CKO_01457, Ent638_1964, b1422)
- sotB (Probable sugar efflux transporter): 5 of 12 genomes (STM1522, KPN_01628, CKO_01548, Ent638_2000, b1528)
- ydgD (hypothetical protein): 5 of 12 genomes (STM1484, y2013, CKO_01604, Ent638_1914, b1598)
- tcyP (L-cystine uptake protein TcyP): 5 of 12 genomes (STM1320, y1878, ECA2410, CKO_01755, b1729)
- yegH (putative membrane protein): 5 of 12 genomes (STM2119, plu1559, CKO_00719, Ent638_2677, b2063)
- yfeR (transcriptional regulator, LysR family): 5 of 12 genomes (STM2424, KPN_02755, CKO_00385, Spro_3441, EAM_2384)
- yhcN (hypothetical protein): 5 of 12 genomes (STM3361, KPN_03646, CKO_04644, Ent638_3673, b3238)
- yjjI (hypothetical protein): 5 of 12 genomes (STM4566, CKO_03411, Ent638_0540, b4380, PMI2509)
- yjjW (predicted pyruvate formate lyase activating enzyme): 5 of 12 genomes (STM4565, CKO_03412, Ent638_0539, b4379, PMI2510)
- yjtD (RNA methyltransferase, TrmH family, group 1): 5 of 12 genomes (STM4600, ECA3892, KPN_04857, CKO_03386, Ent638_0563)
- yqeF (Acetyl-CoA acetyltransferase (EC 2.3.1.9)): 5 of 12 genomes (STM3019, KPN_03268, CKO_04222, Ent638_3299, b2844)
- sbmC (DNA gyrase inhibitor): 5 of 12 genomes (STM2061, KPN_02467, CKO_00775, Ent638_2577, b2009)
- lsrR (LsrR, transcriptional repressor of lsr operon): 5 of 12 genomes (STM4073, plu3142, KPN_03508, Ent638_3537, b1512)
- uhpT (Hexose phosphate transport protein UhpT): 5 of 12 genomes (STM3787, KPN_04069, CKO_00005, Ent638_0030, b3666)
- yhfA (hypothetical protein): 5 of 12 genomes (STM3465, KPN_03742, CKO_04775, Spro_4579, b3356)
- ulaA (Ascorbate-specific PTS system, EIIC component): 5 of 12 genomes (STM4383.S, KPN_04586, CKO_03643, ETAE_3292, b4193)
- ulaB (Ascorbate-specific PTS system, EIIB component (EC 2.7.1.69)): 5 of 12 genomes (STM4384, KPN_04587, CKO_03642, ETAE_3293, b4194)
- ulaC (Ascorbate-specific PTS system, EIIA component (EC 2.7.1.-)): 5 of 12 genomes (STM4385, KPN_04588, CKO_03641, ETAE_3294, b4195)
- iciA (chromosome replication initiation inhibitor protein): 5 of 12 genomes (y3303, plu3610, KPN_03350, Ent638_3334, ETAE_2951)
- coaE (dephospho-CoA kinase): 5 of 12 genomes (y0757, Spro_0774, ETAE_0650, PMI2052, EAM_0727)
- yacF (hypothetical protein): 5 of 12 genomes (y0756, Spro_0773, ETAE_0649, PMI2053, EAM_0726)
- cyoA (cytochrome o ubiquinol oxidase subunit II): 5 of 12 genomes (y1021, Spro_1090, b0432, PMI0108, EAM_0985)
- cyoB (cytochrome o ubiquinol oxidase subunit I): 5 of 12 genomes (y1020, Spro_1089, b0431, PMI0107, EAM_0984)
- cyoC (cytochrome o ubiquinol oxidase subunit III): 5 of 12 genomes (y1019, Spro_1088, b0430, PMI0106, EAM_0983)
- cyoE (protoheme IX farnesyltransferase): 5 of 12 genomes (y1018, Spro_1086, b0428, PMI0105, EAM_0981)
- dppA (dipeptide ABC transporter, substrate-binding protein): 5 of 12 genomes (y3825, plu0300, KPN_03899, CKO_04994, Spro_0138)
- dppB (dipeptide ABC transporter, permease protein): 5 of 12 genomes (y3826, plu0301, KPN_03898, CKO_04993, Spro_0139)
- dppC (dipeptide transporter): 5 of 12 genomes (y3828, plu0302, KPN_03897, CKO_04992, Spro_0140)
- dppD (dipeptide transporter ATP-binding subunit): 5 of 12 genomes (y3829, plu0303, KPN_03896, CKO_04991, Spro_0141)
- dppF (dipeptide transporter ATP-binding subunit): 5 of 12 genomes (y3830, plu0304, KPN_03895, CKO_04990, Spro_0142)
- gnd (gluconate-6-phosphate dehydrogenase): 5 of 12 genomes (y2629, plu1560, Spro_1608, Ent638_2642, PMI0655)
- manY (PTS system, mannose/fructose/sorbose family, IIC subunit): 5 of 12 genomes (y2552, KPN_02334, Ent638_2387, ETAE_1558, b1818)
- manZ (PTS enzyme IID, mannose-specific): 5 of 12 genomes (y2553, KPN_02335, Ent638_2388, ETAE_1557, b1819)
- yobD (hypothetical protein): 5 of 12 genomes (y2554, KPN_02336, Ent638_2389, ETAE_1556, b1820)
- yafK (hypothetical protein): 5 of 12 genomes (y0949, plu1195, KPN_00238, Spro_0952, PMI0351)
- hexR (Phosphogluconate repressor HexR, RpiR family): 5 of 12 genomes (y2245, plu2121, KPN_02368, b1853, PMI1156)
- uraA1 (Xanthine permease): 5 of 12 genomes (y0107, KPN_04013, Ent638_0073, ETAE_0025, PMI2868)
- rpiA (Ribose 5-phosphate isomerase A (EC 5.3.1.6)): 5 of 12 genomes (y3302, KPN_03349, Ent638_3333, ETAE_2950, PMI2032)
- ytfQ (Putative sugar ABC transport system, periplasmic binding protein YtfQ precursor): 5 of 12 genomes (y0328, ECA4236, CKO_03603, Spro_4768, b4227)
- ytfR (Putative sugar ABC transport system, ATP-binding protein YtfR (EC 3.6.3.17)): 5 of 12 genomes (y0329, ECA4235, CKO_03602, Spro_4767, b4485)
- ytfT (Putative sugar ABC transport system, permease protein YtfT): 5 of 12 genomes (y0330, ECA4234, CKO_03601, Spro_4766, b4230)
- yjfF (Putative sugar ABC transport system, permease protein YjfF): 5 of 12 genomes (y0331, ECA4233, CKO_03600, Spro_4765, b4231)
- zwf (Glucose-6-phosphate 1-dehydrogenase (EC 1.1.1.49)): 5 of 12 genomes (y2244, plu2122, KPN_02367, b1852, PMI1157)
- pulE (conserved protein with nucleoside triphosphate hydrolase domain): 5 of 12 genomes (y0760, plu3639, CKO_03269, b0107, PMI2050)
- aldA (aldehyde dehydrogenase A): 5 of 12 genomes (ECA0118, KPN_01501, CKO_01448, Ent638_1953, b1415)
- dgoA2 (2-dehydro-3-deoxy-6-phosphogalactonate aldolase): 5 of 12 genomes (ECA4417, KPN_04096, Spro_0043, Ent638_0008, b4477)
- CKO_01286 (hypothetical protein): 5 of 12 genomes (ECA2434, KPN_02226, CKO_01286, Ent638_2329, ETAE_1900)
- grcA (Autonomous glycyl radical cofactor): 5 of 12 genomes (ECA3288, KPN_02902, CKO_00205, Spro_3682, b2579)
- yifB (magnesium chelatase family protein): 5 of 12 genomes (ECA4230, plu4686, KPN_04266, ETAE_0086, b3765)
- cfa (cyclopropane fatty acyl phospholipid synthase): 5 of 12 genomes (KPN_01999, CKO_01676, Ent638_1786, ETAE_1836, b1661)
- uxaA (Altronate hydrolase (EC 4.2.1.7)): 5 of 12 genomes (KPN_03519, CKO_04493, Spro_4320, Ent638_3545, b3091)
- aer (aerotaxis sensor receptor, senses cellular redox state or proton motive force): 4 of 12 genomes (STM3217, CKO_04485, Ent638_3527, b3072)
- araE (sugar transporter): 4 of 12 genomes (STM3016, KPN_03264, Ent638_3294, b2841)
- b1821 (hypothetical protein): 4 of 12 genomes (STM1834, ECA2389, plu2701, PMI1608)
- b2462 (putative carboxysome structural protein, ethanol utilization): 4 of 12 genomes (STM2470, KPN_02796, CKO_00333, b2462)
- eutP (putative ethanolamine utilization protein): 4 of 12 genomes (STM2469, KPN_02795, CKO_00334, b2461)
- eutQ (hypothetical protein): 4 of 12 genomes (STM2468, KPN_02794, CKO_00335, b2460)
- eutT (predicted cobalamin adenosyltransferase in ethanolamine utilization): 4 of 12 genomes (STM2467, KPN_02793, CKO_00336, b2459)
- eutI (predicted phosphotransacetylase subunit): 4 of 12 genomes (STM2466, KPN_02792, CKO_00337, b2458)
- cchA (detox protein): 4 of 12 genomes (STM2465, KPN_02791, CKO_00338, b2457)
- cchB (hypothetical protein): 4 of 12 genomes (STM2464, KPN_02790, CKO_00339, b2456)
- eutE (ethanolamine utilization protein): 4 of 12 genomes (STM2463, KPN_02789, CKO_00340, b2455)
- eutJ (ethanolamine utilization protein): 4 of 12 genomes (STM2462, KPN_02788, CKO_00341, b2454)
- eutG (ethanolamine utilization enzyme): 4 of 12 genomes (STM2461, KPN_02787, CKO_00342, b2453)
- bax (hypothetical protein): 4 of 12 genomes (STM3663, Ent638_0151, b3570, PMI2667)
- fixC (related to carnitine metabolism): 4 of 12 genomes (STM0077, ETAE_2668, b0043, PMI2651)
- frwC (hypothetical protein): 4 of 12 genomes (STM4112, y3777, CKO_03045, b3949)
- fucP (L-fucose permease): 4 of 12 genomes (STM2975, KPN_03152, CKO_04160, b2801)
- fucI (L-fucose isomerase): 4 of 12 genomes (STM2976, KPN_03153, CKO_04161, b2802)
- fucK (L-fuculokinase): 4 of 12 genomes (STM2977, KPN_03154, CKO_04163, b2803)
- hns (global DNA-binding transcriptional dual regulator H-NS): 4 of 12 genomes (STM1751, CKO_01316, Spro_2706, b1237)
- mltA (membrane-bound lytic murein transglycosylase A): 4 of 12 genomes (STM2988, CKO_04178, ETAE_0715, b2813)
- setB (Sugar efflux transporter B): 4 of 12 genomes (STM2207, CKO_00612, Ent638_2764, b2170)
- srlM (DNA-binding transcriptional activator of glucitol operon): 4 of 12 genomes (STM2836, CKO_04060, Spro_3573, b2706)
- CKO_03591 (hypothetical protein): 4 of 12 genomes (STM4440, KPN_04633, Ent638_0424, EAM_0469)
- CKO_03590 (putative cytoplasmic protein): 4 of 12 genomes (STM4441, KPN_04634, Ent638_0425, EAM_0470)
- CKO_03589 (putative cytoplasmic protein): 4 of 12 genomes (STM4442, KPN_04635, Ent638_0426, EAM_0471)
- CKO_03588 (putative inner membrane protein): 4 of 12 genomes (STM4443, KPN_04636, Ent638_0427, EAM_0472)
- CKO_03587 (putative inner membrane protein): 4 of 12 genomes (STM4444, KPN_04637, Ent638_0428, EAM_0473)
- CKO_03586 (dihydroorotase): 4 of 12 genomes (STM4445, KPN_04638, Ent638_0429, EAM_0474)
- CKO_03585 (hypothetical protein): 4 of 12 genomes (STM4446, KPN_04639, Ent638_0430, EAM_0475)
- CKO_03584 (hypothetical protein): 4 of 12 genomes (STM4447, KPN_04640, Ent638_0431, EAM_0476)
- talA (Transaldolase (EC 2.2.1.2)): 4 of 12 genomes (STM2473, KPN_02798, Ent638_2959, b2464)
- tktB (Transketolase (EC 2.2.1.1)): 4 of 12 genomes (STM2474, KPN_02799, Ent638_2960, b2465)
- yadI (predicted PTS Enzyme IIA): 4 of 12 genomes (STM0178, KPN_00137, Ent638_0677, b0129)
- ybiS (hypothetical protein): 4 of 12 genomes (STM0837, CKO_02299, Ent638_1310, b0819)
- ycgB (hypothetical protein): 4 of 12 genomes (STM1804.S, KPN_02310, Ent638_2364, b1188)
- ydcL (hypothetical protein): 4 of 12 genomes (STM1607, CKO_01468, Spro_3695, b1431)
- yhaM (hypothetical protein): 4 of 12 genomes (STM3238, KPN_04419, CKO_04510, b4470)
- yhfC (Predicted purine nucleoside transporter, MFS superfamily): 4 of 12 genomes (STM3473, KPN_03750, Spro_2681, Ent638_3791)
- yiaK (3-dehydro-L-gulonate 2-dehydrogenase (EC 1.1.1.130)): 4 of 12 genomes (STM3668, CKO_05033, Spro_3933, b3575)
- yiaO (2,3-diketo-L-gulonate-binding periplasmic protein yiaO precursor): 4 of 12 genomes (STM3673, CKO_05036, Spro_3935, b3579)
- lyxK (L-xylulose/3-keto-L-gulonate kinase (EC 2.7.1.-)): 4 of 12 genomes (STM3674, CKO_05037, Spro_3936, b3580)
- sgbH (3-keto-L-gulonate 6-phosphate decarboxylase): 4 of 12 genomes (STM3675, CKO_05039, Spro_3937, b3581)
- sgbU (putative 3-hexulose-6-phosphate isomerase): 4 of 12 genomes (STM3676, CKO_05040, Spro_3938, b3582)
- sgbE (L-ribulose-5-phosphate 4-epimerase): 4 of 12 genomes (STM3677, CKO_05041, Spro_3939, b3583)
- yjfP (putative hydrolase): 4 of 12 genomes (STM4380, CKO_03647, Spro_0444, b4190)
- yohC (hypothetical protein): 4 of 12 genomes (STM2169, y1970, KPN_02574, CKO_00659)
- csgD (DNA-binding transcriptional activator in two-component regulatory system): 4 of 12 genomes (STM1142, KPN_03383, CKO_02029, b1040)
- ulaD (3-keto-L-gulonate-6-phosphate decarboxylase UlaD (EC 4.1.1.85) (L-ascorbate utilization protein D)): 4 of 12 genomes (STM4386, KPN_04589, ETAE_3295, b4196)
- ulaE (L-ribulose-5-phosphate 3-epimerase UlaE (EC 5.1.3.22) (L-ascorbate utilization protein E)): 4 of 12 genomes (STM4387, KPN_04590, ETAE_3296, b4197)
- ulaF (L-ribulose-5-phosphate 4-epimerase UlaF (EC 5.1.3.4) (L-ascorbate utilization protein F)): 4 of 12 genomes (STM4388, KPN_04591, ETAE_3297, b4198)
- argR (arginine repressor): 4 of 12 genomes (y0667, ECA0684, PMI3399, EAM_3122)
- fadB (4-enzyme protein: 3-hydroxyacyl-CoA dehydrogenase; 3-hydroxybutyryl-CoA epimerase; delta(3)-cis-delta(2)-trans-enoyl-CoA isomerase; enoyl-CoA hydratase): 4 of 12 genomes (y0464, plu4402, PMI3550, EAM_0213)
- gltS (sodium/glutamate symporter): 4 of 12 genomes (y0106, Spro_4872, ETAE_0026, PMI2867)
- manX (PTS enzyme IIAB, mannose-specific): 4 of 12 genomes (y2551, KPN_02333, Ent638_2386, ETAE_1559)
- fsaB (fructose 6-phosphate aldolase 2): 4 of 12 genomes (y2074, KPN_04242, Spro_2640, Ent638_4030)
- tdk (Thymidine kinase (EC 2.7.1.21)): 4 of 12 genomes (y2145, plu2497, Spro_2705, ETAE_1506)
- uspA3 (Universal stress protein A): 4 of 12 genomes (y3859, Spro_4691, Ent638_3909, PMI3009)
- ybhK (hypothetical protein): 4 of 12 genomes (y3024, plu1498, PMI0609, EAM_1217)
- ppdD (predicted major pilin subunit): 4 of 12 genomes (y0761, CKO_03268, b0108, PMI2049)
- citA (signal transduction histidine kinase regulating citrate/malate metabolism): 4 of 12 genomes (ECA2577, KPN_00054, Spro_3731, Ent638_3378)
- citB (response regulator receiver and unknown domain protein): 4 of 12 genomes (ECA2578, KPN_00053, Spro_3732, Ent638_3379)
- cdaR (carbohydrate diacid regulator): 4 of 12 genomes (ECA3300, KPN_00177, CKO_03205, b0162)
- trg (Methyl-accepting chemotaxis protein III (ribose and galactose chemoreceptor protein)): 4 of 12 genomes (ECA1683, CKO_01456, Ent638_1961, b1421)
- fepA (iron-enterobactin outer membrane transporter): 4 of 12 genomes (ECA3781, KPN_00602, Ent638_1116, b0584)
- astC (bifunctional succinylornithine transaminase/acetylornithine transaminase): 4 of 12 genomes (plu3110, KPN_01493, Ent638_1696, EAM_1606)
- astA (arginine succinyltransferase): 4 of 12 genomes (plu3109, KPN_01494, Ent638_1697, EAM_1607)
- astD (succinylglutamic semialdehyde dehydrogenase): 4 of 12 genomes (plu3108, KPN_01495, Ent638_1698, EAM_1608)
- astB (succinylarginine dihydrolase): 4 of 12 genomes (plu3107, KPN_01496, Ent638_1699, EAM_1609)
- astE (succinylglutamate desuccinylase): 4 of 12 genomes (plu3106, KPN_01497, Ent638_1700, EAM_1610)
- creA (hypothetical protein): 4 of 12 genomes (plu0561, KPN_04852, Spro_0680, b4397)
- lrhA (transcriptional regulator, LysR family): 4 of 12 genomes (plu3090, ETAE_2386, b2289, PMI1764)
- yecF (hypothetical protein): 4 of 12 genomes (plu2029, ETAE_2046, b1915, PMI1453)
- tnaA (Tryptophanase (EC 4.1.99.1)): 4 of 12 genomes (plu0799, CKO_02849, ETAE_0843, b3708)
- tnaB (Low affinity tryptophan permease): 4 of 12 genomes (plu0800, CKO_02850, ETAE_0842, b3709)
- ubiG (3-demethylubiquinone-9 3-methyltransferase (EC 2.1.1.64)): 4 of 12 genomes (KPN_02641, CKO_00542, b2232, PMI1733)
- CKO_05006 (Xylose isomerase domain protein TIM barrel): 4 of 12 genomes (KPN_03912, CKO_05006, Spro_0060, Ent638_0170)
- CKO_05007 (PfkB domain protein): 4 of 12 genomes (KPN_03913, CKO_05007, Spro_0059, Ent638_0169)
- CKO_05008 (major facilitator superfamily MFS_1): 4 of 12 genomes (KPN_03914, CKO_05008, Spro_0058, Ent638_0168)
- tkrA (2-hydroxyacid dehydrogenase): 4 of 12 genomes (KPN_03915, CKO_05009, Spro_0057, Ent638_0167)
- ybdD (hypothetical protein): 4 of 12 genomes (KPN_00617, CKO_02562, Ent638_1131, b4512)
- ydhP (hypothetical protein): 4 of 12 genomes (KPN_01995, CKO_01669, Ent638_1790, b1657)
- cyoD (cytochrome o ubiquinol oxidase subunit IV): 4 of 12 genomes (Spro_1087, b0429, PMI0105A, EAM_0982)
- ydhD (hypothetical protein): 4 of 12 genomes (Ent638_1793, b1654, PMI1394, EAM_1665)
- yfbV (putative cytoplasmic protein): 4 of 12 genomes (ETAE_2396, b2295, PMI1770, EAM_2300)
- caiT (L-carnitine/gamma-butyrobetaine antiporter): 3 of 12 genomes (STM0074, b0040, PMI2654)
- caiA (crotonobetainyl-CoA dehydrogenase): 3 of 12 genomes (STM0073, b0039, PMI2655)
- caiB (crotonobetainyl-CoA:carnitine CoA-transferase): 3 of 12 genomes (STM0072, b0038, PMI2656)
- caiC2 (crotonobetaine/carnitine-CoA ligase): 3 of 12 genomes (STM0071, b0037, PMI2657)
- caiD (carnitinyl-CoA dehydratase): 3 of 12 genomes (STM0070, b0036, PMI2658)
- caiE (hypothetical protein): 3 of 12 genomes (STM0069, b0035, PMI2659)
- fdrA (membrane protein FdrA): 3 of 12 genomes (STM0529, b0518, PMI2202)
- ylbE (hypothetical protein): 3 of 12 genomes (STM0530, b4572, PMI2201)
- ylbF (hypothetical protein): 3 of 12 genomes (STM0531, b0520, PMI2200)
- ybcF (carbamate): 3 of 12 genomes (STM0532, b0521, PMI2199)
- fixB (putative electron transfer flavoprotein, carnitine metabolism): 3 of 12 genomes (STM0076, ETAE_2667, PMI2652)
- yaaU (putative MFS family transport protein): 3 of 12 genomes (STM0079, ETAE_2670, b0045)
- frwB (PTS system fructose-like IIB component 1): 3 of 12 genomes (STM4113, CKO_03044, b3950)
- fucU (conserved protein of fucose operon): 3 of 12 genomes (STM2978, KPN_03155, b2804)
- fucR (DNA-binding transcriptional activator): 3 of 12 genomes (STM2979, KPN_03156, b2805)
- idnD (L-idonate 5-dehydrogenase): 3 of 12 genomes (STM4484, CKO_02795, b4267)
- idnO (5-keto-D-gluconate-5-reductase): 3 of 12 genomes (STM4483, CKO_02793, b4266)
- idnT (L-idonate and D-gluconate transporter): 3 of 12 genomes (STM4482, CKO_02792, b4265)
- idnR (DNA-binding transcriptional repressor, 5-gluconate-binding): 3 of 12 genomes (STM4481, CKO_02791, b4264)
- lsrA (ABC transporter related): 3 of 12 genomes (STM4074, KPN_03507, b1513)
- lsrC (putative ABC transport system permease protein): 3 of 12 genomes (STM4075, KPN_03506, b1514)
- lsrD (putative ABC transport system permease protein): 3 of 12 genomes (STM4076, KPN_03505, b1515)
- lsrB (putative ABC superfamily (peri_perm), sugar transport protein): 3 of 12 genomes (STM4077, KPN_03504, b1516)
- lsrF (hypothetical protein): 3 of 12 genomes (STM4078, KPN_03503, b1517)
- lsrG (autoinducer-2 (AI-2) modifying protein LsrG): 3 of 12 genomes (STM4079.S, KPN_03502, b1518)
- nanE (N-acetylmannosamine-6-phosphate 2-epimerase (EC 5.1.3.9)): 3 of 12 genomes (STM3337, CKO_04626, b3223)
- ompF (Outer membrane protein F precursor): 3 of 12 genomes (STM0999, Ent638_1448, b0929)
- tdcG (Predicted L-serine dehydratase (EC 4.3.1.17) TdcG): 3 of 12 genomes (STM3240, CKO_04512, b4471)
- yahN (putative transport protein): 3 of 12 genomes (STM0365, CKO_02833, b0328)
- ycaD (Hypothetical MFS-type transporter protein ycaD): 3 of 12 genomes (STM0968, CKO_02171, b0898)
- ycaI (hypothetical protein): 3 of 12 genomes (STM0983, plu1629, PMI0717)
- msbA (fused lipid transporter subunits of ABC superfamily: membrane component/ATP-binding component): 3 of 12 genomes (STM0984, plu1630, PMI0718)
- lpxK (tetraacyldisaccharide 4'-kinase): 3 of 12 genomes (STM0985, plu1631, PMI0719)
- yhaO (hypothetical protein): 3 of 12 genomes (STM3239, CKO_04511, b3110)
- yiaL (Protein YiaL): 3 of 12 genomes (STM3669, CKO_05034, b3576)
- yihV (Fructokinase (EC 2.7.1.4); Sugar kinase YihV): 3 of 12 genomes (STM4024.S, CKO_03130, b3883)
- yihW (DeoR-type transcriptional regulator YihW): 3 of 12 genomes (STM4025, CKO_03129, b3884)
- caiF (transcriptional activator for carnitine metabolism): 3 of 12 genomes (STM0068, CKO_03349, b0034)
- csgE (hypothetical protein): 3 of 12 genomes (STM1141, CKO_02030, b1039)
- csgF (hypothetical protein): 3 of 12 genomes (STM1140, CKO_02031, b1038)
- prpB (Methylisocitrate lyase (EC 4.1.3.30)): 3 of 12 genomes (STM0368, plu3542, b0331)
- glgS (glycogen synthesis protein GlgS): 3 of 12 genomes (STM3197, CKO_04437, b3049)
- yiaJ (Hypothetical transcriptional regulator yiaJ, IclR family): 3 of 12 genomes (STM3667, CKO_05032, b3574)
- lacY (lactose permease): 3 of 12 genomes (ECA1489, KPN_pKPN3p05870, b0343)
- glyA (serine hydroxymethyltransferase): 3 of 12 genomes (plu3291, b2551, PMI1867)
- arbG (transcriptional antiterminator, BglG): 3 of 12 genomes (KPN_02579, Ent638_2741, b3723)
- fbp (fructose-1,6-bisphosphatase): 3 of 12 genomes (KPN_04626, ETAE_0381, b4232)
- garP (d-galactonate transporter): 3 of 12 genomes (KPN_03539, Ent638_3569, b3127)
- garL (alpha-dehydro-beta-deoxy-D-glucarate aldolase): 3 of 12 genomes (KPN_03538, Ent638_3568, b3126)
- garR (tartronate semialdehyde reductase): 3 of 12 genomes (KPN_03537, Ent638_3567, b3125)
- garK (glycerate kinase I): 3 of 12 genomes (KPN_03536, Ent638_3566, b3124)
- scrT (Sucrose permease, major facilitator superfamily): 3 of 12 genomes (KPN_03262, Spro_2083, PMI0850)
- paaN (Phenylacetic acid degradation protein PaaN, ring-opening aldehyde dehydrogenase (EC 1.2.1.3)): 3 of 12 genomes (KPN_01468, Spro_3071, b1387)
- entD (4'-phosphopantetheinyl transferase (EC 2.7.8.-) [enterobactin] siderophore): 3 of 12 genomes (KPN_00601, Ent638_1115, b0583)
- paaA (predicted multicomponent oxygenase/reductase subunit for phenylacetic acid degradation): 3 of 12 genomes (KPN_01469, Spro_3072, b1388)
- paaB (predicted multicomponent oxygenase/reductase subunit for phenylacetic acid degradation): 3 of 12 genomes (KPN_01470, Spro_3073, b1389)
- paaC (predicted multicomponent oxygenase/reductase subunit for phenylacetic acid degradation): 3 of 12 genomes (KPN_01471, Spro_3074, b1390)
- paaD (predicted multicomponent oxygenase/reductase subunit for phenylacetic acid degradation): 3 of 12 genomes (KPN_01472, Spro_3075, b1391)
- paaE (predicted multicomponent oxygenase/reductase subunit for phenylacetic acid degradation): 3 of 12 genomes (KPN_01473, Spro_3076, b1392)
- paaF (enoyl-CoA hydratase-isomerase): 3 of 12 genomes (KPN_01474, Spro_3077, b1393)
- paaG (enoyl-CoA hydratase): 3 of 12 genomes (KPN_01475, Spro_3078, b1394)
- paaH (3-hydroxybutyryl-CoA dehydrogenase): 3 of 12 genomes (KPN_01476, Spro_3079, b1395)
- yhaR (Hypothetical protein TdcF in cluster with anaerobic degradation of L-threonine to propionate): 3 of 12 genomes (CKO_04513, Ent638_3560, b3113)
- ydcH (hypothetical protein): 3 of 12 genomes (CKO_01463, b1426, PMI0991)
- yeaQ (Transglycosylase associated protein): 3 of 12 genomes (CKO_01818, Ent638_1658, b1795)
- talB (transaldolase B): 3 of 12 genomes (Spro_0688, ETAE_0570, PMI0006)
- b1963 (orf, hypothetical protein): 2 of 12 genomes (STM1994, b1963)
- dacD2 (D-alanyl-D-alanine carboxypeptidase): 2 of 12 genomes (STM2062, b2010)
- thrL (Thr operon leader peptide): 2 of 12 genomes (STM0001, b0001)
- uxuB (D-mannonate oxidoreductase (EC 1.1.1.57)): 2 of 12 genomes (STM3136, b4323)
- CKO_05035 (Putative chemotaxis protein, resembles cheA): 2 of 12 genomes (STM3670, CKO_05035)
- yiaM (2,3-diketo-L-gulonate TRAP transporter small permease protein yiaM): 2 of 12 genomes (STM3671, b3577)
- yiaN (predicted transporter): 2 of 12 genomes (STM3672, b3578)
- yeiT (predicted oxidoreductase): 2 of 12 genomes (STM2186, b2146)
- yeiA (putative oxidoreductase): 2 of 12 genomes (STM2187, b2147)
- idnK (D-gluconate kinase, thermosensitive): 2 of 12 genomes (STM4485, b4268)
- uxaB (Altronate oxidoreductase (EC 1.1.1.58)): 2 of 12 genomes (y3599, ETAE_0437)
- creB (DNA-binding response regulator CreB): 2 of 12 genomes (KPN_04853, b4398)
- creC (sensory histidine kinase CreC): 2 of 12 genomes (KPN_04854, b4399)
- creD (tolerance to colicin E2): 2 of 12 genomes (KPN_04855, b4400)
- gldA (Glycerol dehydrogenase (EC 1.1.1.6)): 2 of 12 genomes (KPN_04241, Ent638_4031)
- malI (Maltose regulon regulatory protein MalI (repressor for malXY)): 2 of 12 genomes (CKO_01626, b1620)
- ebgA (cryptic beta-D-galactosidase, alpha subunit): 2 of 12 genomes (Spro_1973, b3076)
- ebgC (cryptic beta-D-galactosidase, beta subunit): 2 of 12 genomes (Spro_1974, b3077)
- paaI (predicted thioesterase): 2 of 12 genomes (Spro_3080, b1396)
- paaJ (acetyl-CoA acetyltransferase): 2 of 12 genomes (Spro_3081, b1397)
- paaK (phenylacetyl-CoA ligase): 2 of 12 genomes (Spro_3082, b1398)
- malX (PTS family enzyme IIC/enzyme IIB): 2 of 12 genomes (Ent638_1827, b1621)
- malY (aminotransferase class I and II): 2 of 12 genomes (Ent638_1826, b1622)
- ompR (Two-component system response regulator OmpR): 2 of 12 genomes (Ent638_3818, b3405)
- envZ (osmolarity sensor protein): 2 of 12 genomes (Ent638_3817, b3404)
- azuC (hypothetical protein): 2 of 12 genomes (Ent638_2481, b4663)
- nirC (nitrite transporter NirC): 2 of 12 genomes (Ent638_3795, b3367)
- gadB (Glutamate decarboxylase (EC 4.1.1.15)): 2 of 12 genomes (ETAE_2868, b1493)
- gadC (predicted glutamate:gamma-aminobutyric acid antiporter): 2 of 12 genomes (ETAE_2867, b1492)
- tnaC (tryptophanase leader peptide): 2 of 12 genomes (ETAE_0844, b3707)
- PMI2649 (predicted electron transfer flavoprotein, NAD/FAD-binding domain and ETFP adenine nucleotide-binding domain-like): 2 of 12 genomes (b0042, PMI2649)
- KPN_00825 (putative bacterial regulatory protein, LysR): 1 of 12 genomes (KPN_00825)
- CKO_03340 (hypothetical protein): 1 of 12 genomes (CKO_03340)
- CKO_03339 (hypothetical protein): 1 of 12 genomes (CKO_03339)
- CKO_03337 (hypothetical protein): 1 of 12 genomes (CKO_03337)
- CKO_04162 (hypothetical protein): 1 of 12 genomes (CKO_04162)
- CKO_03882 (hypothetical protein): 1 of 12 genomes (CKO_03882)
- CKO_05025 (hypothetical protein): 1 of 12 genomes (CKO_05025)
- ydjC (hypothetical protein): 1 of 12 genomes (Spro_0838)
- Spro_3934 (hypothetical protein): 1 of 12 genomes (Spro_3934)
- lacA (galactoside O-acetyltransferase): 1 of 12 genomes (b0342)
- uidA (Beta-glucuronidase (EC 3.2.1.31)): 1 of 12 genomes (b1617)
- uidB (Glucuronide transporter UidB): 1 of 12 genomes (b1616)
- uidC (outer membrane porin protein): 1 of 12 genomes (b1615)
- csgG (outer membrane lipoprotein): 1 of 12 genomes (b1037)
- zraS (Sensory histidine kinase in two-component regulatory system with ZraR): 1 of 12 genomes (b4003)
- zraR (Response regulator of zinc sigma-54-dependent two-component system): 1 of 12 genomes (b4004)

Biological process: Carbon catabolism
Effector: Cyclic 3',5'-AMP
Regulator family: CRP
